MNXR157807: Transport (ATP-Dependent) into Extracellular Space

Reaction: H(+) (MNXM1) [side 1] + ADP (MNXM40333) [side 1] + gamma-L-glutamyl-L-cysteine (MNXM735669) [side 2] + phosphate (MNXM9) [side 1] = ATP (MNXM3) [side 1] + gamma-L-glutamyl-L-cysteine (MNXM735669) [side 1] + H2O (WATER) [side 1]
Mass and charge balanced. Transport between compartments.
Compounds:
- H(+) (MNXM1; mnx:PROTON), H, charge 1, SMILES [H+]
- ADP (MNXM40333; chebi:456216), C10H12N5O10P2, charge -3, SMILES NC1=NC=NC2=C1N=CN2[C@@H]1O[C@H](COP(=O)([O-])OP(=O)([O-])[O-])[C@@H](O)[C@H]1O
- gamma-L-glutamyl-L-cysteine (MNXM735669; chebi:58173), C8H13N2O5S, charge -1, SMILES [NH3+][C@@H](CCC(=O)N[C@@H](CS)C(=O)[O-])C(=O)[O-]
- phosphate (MNXM9; chebi:43474), HO4P, charge -2, SMILES [H]OP(=O)([O-])[O-]
- ATP (MNXM3; chebi:30616), C10H12N5O13P3, charge -4, SMILES NC1=NC=NC2=C1N=CN2[C@@H]1O[C@H](COP(=O)([O-])OP(=O)([O-])OP(=O)([O-])[O-])[C@@H](O)[C@H]1O
- H2O (WATER; mnx:WATER), H2O, charge 0, SMILES [H]O[H]

The same reaction in each source database:
- BiGG GLUCYSte (Transport (ATP-Dependent) into Extracellular Space): ADP C10H12N5O10P2 [cytosol] + H+ [cytosol] + Phosphate [cytosol] + Gamma-L-Glutamyl-L-cysteine [extracellular] = ATP C10H12N5O13P3 [cytosol] + Gamma-L-Glutamyl-L-cysteine [cytosol] + H2O H2O [cytosol]
- VMH GLUCYSte: Water [cytosol] + ATP [cytosol] + gamma-L-Glutamyl-L-cysteine [cytosol] => h [cytosol] + ADP [cytosol] + hydrogenphosphate [cytosol] + gamma-L-Glutamyl-L-cysteine [extracellular]
